RHEA:26089: limonene 1,2-monooxygenase

Enzyme classification: EC 1.14.13.107, limonene 1,2-monooxygenase
Equation: (4S)-limonene + NADH + O2 + H(+) = limonene 1,2-epoxide + NAD(+) + H2O
Left side:
- (4S)-limonene: CHEBI:15383; formula C10H16, charge 0; SMILES C=C(C)[C@@H]1CC=C(C)CC1
- NADH [NADH(2−)]: CHEBI:57945; formula C21H27N7O14P2, charge -2; SMILES NC(=O)C1=CN([C@@H]2O[C@H](COP(=O)([O-])OP(=O)([O-])OC[C@H]3O[C@@H](n4cnc5c(N)ncnc54)[C@H](O)[C@@H]3O)[C@@H](O)[C@H]2O)C=CC1
- O2 [dioxygen]: CHEBI:15379; formula O2, charge 0; SMILES O=O
- H(+) [hydron]: CHEBI:15378; formula H, charge 1; SMILES [H+]
Right side:
- limonene 1,2-epoxide: CHEBI:16431; formula C10H16O, charge 0; SMILES C=C(C)C1CCC2(C)OC2C1
- NAD(+) [NAD(1−)]: CHEBI:57540; formula C21H26N7O14P2, charge -1; SMILES NC(=O)c1ccc[n+]([C@@H]2O[C@H](COP(=O)([O-])OP(=O)([O-])OC[C@H]3O[C@@H](n4cnc5c(N)ncnc54)[C@H](O)[C@@H]3O)[C@@H](O)[C@H]2O)c1
- H2O [water]: CHEBI:15377; formula H2O, charge 0; SMILES O
Reaction SMILES (left to right): [H][C@@]1(C(=C)C)CC=C(C)CC1.NC(=O)C1=CN([C@@H]2O[C@H](COP(=O)([O-])OP(=O)([O-])OC[C@H]3O[C@@H](N4C=NC5=C4N=CN=C5N)[C@H](O)[C@@H]3O)[C@@H](O)[C@H]2O)C=CC1.O=O.[H+]>>C=C(C)C1CCC2(C)OC2C1.NC(=O)C1=CC=C[N+]([C@@H]2O[C@H](COP(=O)([O-])OP(=O)([O-])OC[C@H]3O[C@@H](N4C=NC5=C4N=CN=C5N)[C@H](O)[C@@H]3O)[C@@H](O)[C@H]2O)=C1.[H]O[H]
Status: approved, chemically balanced.
Gene Ontology function: GO:0052601 limonene 1,2-monooxygenase [NAD(P)H) activity
Cross-references: MetaCyc RXN-9409; KEGG R09385

Enzymes curated in Swiss-Prot (1 proteins, 1 organisms):
- Rhodococcus erythropolis (Arthrobacter picolinophilus): limB, Limonene 1,2-monooxygenase (Q9EUT9)

Literature: PMID:10224006
